# XIN_ABA-ROP10-1/ABA_UP

Organism: Arabidopsis thaliana
Source: PlantGSEA

Higher expression in ABA-treated rop10-1 than in ABA-treated Ws (Table S 7 PubmedID:16258012)

Abscisic acid (ABA) is a hormone that modulates a variety of agronomically important growth and developmental processes and various stresses responses, but its signal transduction pathways remain poorly understood. ROP10, a member of ROP small GTPases in Arabidopsis (Arabidopsis thaliana), is a plasma membrane-associated protein specifically involved in negative regulation of ABA responses. To dissect the ROP10-mediated ABA signaling, we carried out transcriptome analysis using the Arabidopsis full-genome chip. Our analysis revealed a total of 262 and 125 genes that were, respectively, up- and down-regulated (2-fold cutoff) by 1 ¦ÌM ABA in wild type (Wassilewskija [Ws]); 42 up-regulated and 38 down-regulated genes have not been identified in other studies. Consistent with the nonpleiotropic phenotypes of rop10-1, only three genes were altered in rop10-1 in the absence of ABA treatment. In response to 1 ¦ÌM ABA, 341 and 127 genes were, respectively, activated and repressed in rop10-1. Interestingly, a particular subset of 21 genes that were not altered by 1 ¦ÌM ABA in Ws but only activated in rop10-1 was identified. Reverse transcription-polymerase chain reaction analysis revealed the existence of three distinct categories of ABA dose-response patterns. One novel category is characterized by their ABA unresponsiveness in Ws and activation in rop10-1 at 1 ¦ÌM but not 10 and 100 ¦ÌM of ABA. This indicates that ROP10 gates the expression of genes that are specific to low concentrations of ABA. Furthermore, almost all of these 21 genes are known to be highly induced by various biotic and abiotic stresses. Consequently, we found that rop10-1 enhanced the sensitivity of seed germination inhibition to mannitol and sodium chloride. Our results suggest that ROP10 negatively regulates ABA responses by specifically and differentially modulating the ABA sensitivity of a subset of genes including protein kinases and zinc-finger family proteins.

Genes (41):
- AGK2 (guanylate kinase)
- AT1G05575 (uncharacterized protein)
- AT1G19020 (CDP-diacylglycerol-glycerol-3-phosphate 3-phosphatidyltransferase)
- AT1G55450 (S-adenosyl-L-methionine-dependent methyltransferases superfamily protein)
- AT1G66880 (Protein kinase superfamily protein)
- AT2G04070 (MATE efflux family protein)
- AT2G32020 (Acyl-CoA N-acyltransferases (NAT) superfamily protein)
- AT2G41380 (S-adenosyl-L-methionine-dependent methyltransferases superfamily protein)
- AT3G22060 (Receptor-like protein kinase-related family protein)
- AT3G28580 (P-loop containing nucleoside triphosphate hydrolases superfamily protein)
- AT3G54150 (S-adenosyl-L-methionine-dependent methyltransferases superfamily protein)
- AT4G38550 (phospholipase-like protein (PEARLI 4) family protein)
- AT5G14730 (uncharacterized protein)
- AT5G18470 (Curculin-like (mannose-binding) lectin family protein)
- AT5G38900 (Thioredoxin superfamily protein)
- AT5G51440 (HSP20-like chaperones superfamily protein)
- AT5G52750 (Heavy metal transport/detoxification superfamily protein)
- B120 (S-locus lectin protein kinase family protein)
- BCS1 (cytochrome BC1 synthesi)
- CNI1 (carbon/nitrogen insensitive 1)
- CRK18 (cysteine-rich RLK (RECEPTOR-like protein kinase) 18)
- CYP71B23 (cytochrome P450, family 71, subfamily B, polypeptide 23)
- CYP81D8 (cytochrome P450, family 81, subfamily D, polypeptide 8)
- Fes1C (Fes1C)
- FH4 (formin homologue 4)
- HB1 (hemoglobin 1)
- HSF A4A (heat shock transcription factor A4A)
- IGMT2 (O-methyltransferase family protein)
- IGMT3 (O-methyltransferase family protein)
- LECRKA4.1 (lectin receptor kinase a4.1)
- MPK11 (MAP kinase 11)
- MPK4 (MAP kinase 4)
- NAC036 (NAC domain containing protein 36)
- NFXL1 (NF-X-like 1)
- PAD3 (Cytochrome P450 superfamily protein)
- PMZ (zinc finger (AN1-like) family protein)
- PNP-A (plant natriuretic peptide A)
- SIB1 (sigma factor binding protein 1)
- UGT73C6 (UDP-glucosyl transferase 73C6)
- WRKY25 (WRKY DNA-binding protein 25)
- WRKY33 (WRKY DNA-binding protein 33)

Authors: Liming Lai and Xijin Ge
Collection: Literature
